# Survival motor neuron complex, Gem4C variant
Organism: Drosophila melanogaster
Complex Portal accession: CPX-8067

Molecular chaperone that plays a catalyst role in the assembly of small nuclear ribonucleoproteins (snRNPs), the building blocks of the spliceosome, thus playing an important role in the splicing of cellular pre-mRNAs.

Gene Ontology: SMN complex (GO:0032797); spliceosomal snRNP assembly (GO:0000387)

Components:
- rig (Gem-associated protein 5, UniProt Q86BY9)
- Gem4c (Gem-associated protein 4c, UniProt Q8IRS9)
- Gem3 (DEAD-box RNA helicase gemin3, UniProt Q9V3C4)
- Smn (Survival motor neuron protein, UniProt Q9VV74)
- Gem2 (Gem-associated protein 2, UniProt Q9VVX0)

Evidence: biological system reconstruction evidence based on inference from background scientific knowledge used in manual assertion (ECO:0005547)
References: PMID 30563832